E3 ubiquitin-protein ligase RNF8
KEGG ortholog K10667
Symbol: RNF8
EC: 2.3.2.27

Pathways
  Homologous recombination (map03440)

Functional classification
  KEGG Orthology (KO) > Brite Hierarchies > Protein families: genetic information processing > Ubiquitin system
  KEGG Orthology (KO) > Brite Hierarchies > Protein families: genetic information processing > DNA repair and recombination proteins
  Enzymes > 2. Transferases > 2.3  Acyltransferases > 2.3.2  Aminoacyltransferases > 2.3.2.27  RING-type E3 ubiquitin transferase
  Ubiquitin system > Ubiquitin ligases (E3) > Single Ring-finger type E3 > Other single Ring-finger type E3
  DNA repair and recombination proteins > Eukaryotic type > DSBR (double strand breaks repair) > Other DSBR factors > Ubiquitin ligases

Genes in model organisms
  Homo sapiens (human): RNF8
  Mus musculus (house mouse): Rnf8
  Rattus norvegicus (rat): Rnf8
  Danio rerio (zebrafish): rnf8

References
  Wu J et al. Chfr and RNF8 synergistically regulate ATM activation. Nat Struct Mol Biol 18:761-8 (2011) PMID:21706008
